Pathway: Microbial metabolism in diverse environments (part 11 of 14)
KEGG reference pathway map01120

## Further reactions
(S)-1-Phenylethanol <=> Acetophenone. Reaction R05426: (S)-1-Phenylethanol + Oxygen + NADH + H+ <=> Acetophenone + NAD+ + 2 H2O [EC 1.14.12.12]. Catalysed by naphthalene 1,2-dioxygenase ferredoxin component (nahAb, nagAb, K14578); naphthalene 1,2-dioxygenase subunit alpha (nahAc, ndoB, K14579); naphthalene 1,2-dioxygenase subunit beta (nahAd, ndoC, K14580); naphthalene 1,2-dioxygenase ferredoxin reductase component (nahAa, nagAa, K14581).
Links Indanone and Dihydrocoumarin. Reaction R05430: 2 Indanone + Oxygen + 2 NADH + 2 H+ <=> 2 Dihydrocoumarin + 2 NAD+ [EC 1.14.12.-].
Dihydrocoumarin <=> 3-(2-Hydroxyphenyl)propanoate. Reaction R03692: Dihydrocoumarin + H2O <=> 3-(2-Hydroxyphenyl)propanoate [EC 3.1.1.35]. Enzyme: dihydrocoumarin hydrolase.
3-(2-Hydroxyphenyl)propanoate <=> 3-(2,3-Dihydroxyphenyl)propanoate. Reaction R03369: 3-(2-Hydroxyphenyl)propanoate + Oxygen + NADH + H+ <=> 3-(2,3-Dihydroxyphenyl)propanoate + NAD+ + H2O [EC 1.14.13.4]. Enzyme: melilotate 3-monooxygenase.
3-(2,3-Dihydroxyphenyl)propanoate <=> 2-Hydroxy-6-oxonona-2,4-diene-1,9-dioate. Reaction R04376: 3-(2,3-Dihydroxyphenyl)propanoate + Oxygen <=> 2-Hydroxy-6-oxonona-2,4-diene-1,9-dioate [EC 1.13.11.16]. Catalysed by 2,3-dihydroxyphenylpropionate 1,2-dioxygenase (mhpB, K05713).
3-(2-Hydroxyphenyl)propanoate <=> trans-2-Hydroxycinnamate. Reaction R03709: 3-(2-Hydroxyphenyl)propanoate + NAD+ <=> trans-2-Hydroxycinnamate + NADH + H+ [EC 1.3.1.11]. Enzyme: 2-coumarate reductase.
Reaction R04899: 3-(2-Hydroxyphenyl)propanoate <=> Phenylpropanoate.
Phenylpropanoate <=> trans-Cinnamate. Reaction R02252: Phenylpropanoate + NAD+ <=> trans-Cinnamate + NADH + H+ [EC 1.3.1.31]. Catalysed by 2-enoate reductase (enr, K10797).
Reaction R06780: Phenylpropanoate <=> 3-(3-Hydroxyphenyl)propanoic acid.
3-(3-Hydroxyphenyl)propanoic acid <=> 3-(2,3-Dihydroxyphenyl)propanoate. Reaction R06786: 3-(3-Hydroxyphenyl)propanoic acid + Oxygen + NADH + H+ <=> 3-(2,3-Dihydroxyphenyl)propanoate + H2O + NAD+ [EC 1.14.13.127]. Catalysed by 3-(3-hydroxy-phenyl)propionate hydroxylase (mhpA, K05712).
Phenylpropanoate <=> cis-3-(Carboxy-ethyl)-3,5-cyclo-hexadiene-1,2-diol. Reaction R06782: Phenylpropanoate + Oxygen + NADH + H+ <=> cis-3-(Carboxy-ethyl)-3,5-cyclo-hexadiene-1,2-diol + NAD+ [EC 1.14.12.19]. Catalysed by 3-phenylpropionate/trans-cinnamate dioxygenase ferredoxin reductase component (hcaD, K00529); 3-phenylpropionate/trans-cinnamate dioxygenase subunit alpha (hcaE, hcaA1, K05708); 3-phenylpropionate/trans-cinnamate dioxygenase subunit beta (hcaF, hcaA2, K05709); 3-phenylpropionate/trans-cinnamate dioxygenase ferredoxin component (hcaC, K05710).
cis-3-(Carboxy-ethyl)-3,5-cyclo-hexadiene-1,2-diol <=> 3-(2,3-Dihydroxyphenyl)propanoate. Reaction R06784: cis-3-(Carboxy-ethyl)-3,5-cyclo-hexadiene-1,2-diol + NAD+ <=> 3-(2,3-Dihydroxyphenyl)propanoate + NADH + H+ [EC 1.3.1.87]. Catalysed by 2,3-dihydroxy-2,3-dihydrophenylpropionate dehydrogenase (hcaB, K05711).
Links 3-(2-Hydroxyphenyl)propanoate and Salicylate. Reaction R05537: 3-(2-Hydroxyphenyl)propanoate + ATP + CoA + FAD + NAD+ <=> Salicylate + AMP + Diphosphate + FADH2 + Acetyl-CoA + NADH + H+.
Links Indanone and 3-Hydroxy-1-indanone. Reaction R05431: 2 Indanone + Oxygen + 2 NADH + 2 H+ <=> 2 3-Hydroxy-1-indanone + 2 NAD+ [EC 1.14.12.-].
Links Indanone and Dihydrocoumarin. Reaction R05432: 2 Indanone + Oxygen + 2 NADPH + 2 H+ <=> 2 Dihydrocoumarin + 2 NADP+ [EC 1.14.12.-].
Links Indanone and 3-Hydroxy-1-indanone. Reaction R05433: 2 Indanone + Oxygen + 2 NADPH + 2 H+ <=> 2 3-Hydroxy-1-indanone + 2 NADP+ [EC 1.14.12.-].
Dibenzofuran <=> 2,2',3-Trihydroxybiphenyl. Reaction R05434: Dibenzofuran + Oxygen + NADH + H+ <=> 2,2',3-Trihydroxybiphenyl + NAD+ [EC 1.14.12.-]. Catalysed by dibenzofuran dioxygenase subunit alpha (dbfA1, K14599); dibenzofuran dioxygenase subunit beta (dbfA2, K14600); dibenzofuran dioxygenase subunit alpha (dxnA1, K22715); dibenzofuran dioxygenase subunit beta (dxnA2, K22716).
2,2',3-Trihydroxybiphenyl <=> 2-Hydroxy-6-oxo-6-(2-hydroxyphenyl)-hexa-2,4-dienoate. Reaction R05411: 2,2',3-Trihydroxybiphenyl + Oxygen <=> 2-Hydroxy-6-oxo-6-(2-hydroxyphenyl)-hexa-2,4-dienoate [EC 1.13.11.-]. Catalysed by 2,2',3-trihydroxybiphenyl dioxygenase (dbfB, K15749).
2-Hydroxy-6-oxo-6-(2-hydroxyphenyl)-hexa-2,4-dienoate <=> 2-Hydroxy-2,4-pentadienoate. Reaction R05360: 2-Hydroxy-6-oxo-6-(2-hydroxyphenyl)-hexa-2,4-dienoate + H2O <=> Salicylate + 2-Hydroxy-2,4-pentadienoate [EC 3.7.1.-]. Catalysed by 2-hydroxy-6-oxo-6-(2-hydroxyphenoxy)-hexa-2,4-dienoate hydrolase (dxnB, K22717).
Dibenzo-p-dioxin <=> 2,2',3-Trihydroxydiphenylether. Reaction R05439: Dibenzo-p-dioxin + Oxygen + NADH + H+ <=> 2,2',3-Trihydroxydiphenylether + NAD+ [EC 1.14.12.-]. Catalysed by dibenzofuran dioxygenase subunit alpha (dbfA1, K14599); dibenzofuran dioxygenase subunit beta (dbfA2, K14600); dibenzofuran dioxygenase subunit alpha (dxnA1, K22715); dibenzofuran dioxygenase subunit beta (dxnA2, K22716).
2,2',3-Trihydroxydiphenylether <=> 2-Hydroxy-6-oxo-6-(2-hydroxyphenoxy)-hexa-2,4-dienoate. Reaction R05413: 2,2',3-Trihydroxydiphenylether + Oxygen <=> 2-Hydroxy-6-oxo-6-(2-hydroxyphenoxy)-hexa-2,4-dienoate [EC 1.13.11.-]. Catalysed by 2,2',3-trihydroxybiphenyl dioxygenase (dbfB, K15749).
2-Hydroxy-6-oxo-6-(2-hydroxyphenoxy)-hexa-2,4-dienoate <=> Catechol + 2-Hydroxymuconate. Reaction R05361: 2-Hydroxy-6-oxo-6-(2-hydroxyphenoxy)-hexa-2,4-dienoate + H2O <=> 2-Hydroxymuconate + Catechol [EC 3.7.1.-]. Catalysed by 2-hydroxy-6-oxo-6-(2-hydroxyphenoxy)-hexa-2,4-dienoate hydrolase (dxnB, K22717).
Ethylbenzene <=> cis-1,2-Dihydro-3-ethylcatechol. Reaction R05440: Ethylbenzene + Oxygen + NADH + H+ <=> cis-1,2-Dihydro-3-ethylcatechol + NAD+ [EC 1.14.12.-]. Catalysed by ethylbenzene dioxygenase subunit alpha (etbAa, K14748); ethylbenzene dioxygenase subunit beta (etbAb, K14749).
cis-1,2-Dihydro-3-ethylcatechol <=> 3-Ethylcatechol. Reaction R05313: cis-1,2-Dihydro-3-ethylcatechol + NAD+ <=> 3-Ethylcatechol + NADH + H+ [EC 1.3.1.66]. Enzyme: cis-dihydroethylcatechol dehydrogenase.
3-Ethylcatechol <=> 2-Hydroxy-6-oxo-octa-2,4-dienoate. Reaction R05416: 3-Ethylcatechol + Oxygen <=> 2-Hydroxy-6-oxo-octa-2,4-dienoate + H+ [EC 1.13.11.-]. Catalysed by 2,3-dihydroxyethylbenzene 1,2-dioxygenase (etbC, K14751).
2-Hydroxy-6-oxo-octa-2,4-dienoate <=> 2-Hydroxy-2,4-pentadienoate + Propanoate. Reaction R05366: 2-Hydroxy-6-oxo-octa-2,4-dienoate + H2O <=> 2-Hydroxy-2,4-pentadienoate + Propanoate [EC 3.7.1.-]. Catalysed by 2-hydroxy-6-oxo-octa-2,4-dienoate hydrolase (etbD, K18092).
2,6-Dichlorophenol <=> 2,6-Dichlorohydroquinone. Reaction R05448: 2,6-Dichlorophenol + Oxygen + NADH + H+ <=> 2,6-Dichlorohydroquinone + NAD+ + H2O [EC 1.14.13.-].
2,4,6-Trichlorophenol <=> 2,6-Dichloro-p-benzoquinone. Reaction R05449: 2,4,6-Trichlorophenol + FADH2 + Oxygen <=> 2,6-Dichloro-p-benzoquinone + FAD + H2O + Cl- [EC 1.14.14.173, 1.14.14.-]. Catalysed by flavin reductase (tftC, tcpX, K15245); chlorophenol-4-monooxygenase (tftD, K15246); 3,5,6-trichloropyridin-2-ol/2,4,6-trichlorophenol monooxygenase (tcpA, K24293).
Links 2,6-Dichloro-p-benzoquinone and 2,6-Dichlorohydroquinone. Reaction R11091: 2,6-Dichloro-p-benzoquinone + NADH + H+ <=> 2,6-Dichlorohydroquinone + NAD+.
Links 2,4-Dichlorobenzoate and 2,4-Dichlorobenzoyl-CoA. Reaction R05451: CoA + ATP + 2,4-Dichlorobenzoate <=> Diphosphate + 2,4-Dichlorobenzoyl-CoA + AMP [EC 6.2.1.-].
Links 1,2,4-Trichlorobenzene and 1,3,4,6-Tetrachloro-1,4-cyclohexadiene. Reaction R05483: 1,2,4-Trichlorobenzene + Hydrochloric acid <=> 1,3,4,6-Tetrachloro-1,4-cyclohexadiene. Non-enzymatic.
Tetrachloroethene <=> Trichloroethene. Reaction R05499: Tetrachloroethene + 2 H+ <=> Trichloroethene + Hydrochloric acid [EC 1.21.99.5]. Catalysed by tetrachloroethene reductive dehalogenase (pceA, K21647); tetrachloroethene reductive dehalogenase membrane anchor (pceB, K21648).
Trichloroethene <=> trans-1,2-Dichloroethene. Reaction R05500: Trichloroethene + 2 H+ <=> trans-1,2-Dichloroethene + Hydrochloric acid [EC 1.21.99.5]. Catalysed by tetrachloroethene reductive dehalogenase (pceA, K21647); tetrachloroethene reductive dehalogenase membrane anchor (pceB, K21648).
trans-1,2-Dichloroethene <=> Vinyl chloride. Reaction R05502: trans-1,2-Dichloroethene + 2 H+ <=> Vinyl chloride + Hydrochloric acid [EC 1.97.1.-].
Vinyl chloride <=> Ethylene. Reaction R05498: Vinyl chloride + 2 H+ <=> Ethylene + Hydrochloric acid [EC 1.97.1.-].
Vinyl chloride <=> Chloroethylene oxide. Reaction R11901: Vinyl chloride + NADH + H+ + Oxygen <=> Chloroethylene oxide + NAD+ + H2O [EC 1.14.13.69]. Catalysed by alkene monooxygenase alpha subunit (etnC, K22353); alkene monooxygenase beta subunit (etnA, K22354); alkene monooxygenase coupling protein (etnB, K22355); alkene monooxygenase reductase (etnD, K22356); alkene monooxygenase alpha subunit (amoA, K22357); alkene monooxygenase beta subunit (amoE, K22358); alkene monooxygenase gamma subunit (amoB, K22359); alkene monooxygenase ferredoxin subunit (amoC, K22360); alkene monooxygenase effector subunit (amoD, K22361); alkene monooxygenase ferredoxin reductase component (amoF, K22362).
Chloroethylene oxide <=> 2-Chloro-2-hydroxyethyl-CoM. Reaction R11899: Chloroethylene oxide + Coenzyme M <=> 2-Chloro-2-hydroxyethyl-CoM [EC 4.4.1.23]. Catalysed by 2-hydroxypropyl-CoM lyase (etnE, K22363).
Trichloroethene <=> cis-1,2-Dichloroethene. Reaction R05501: Trichloroethene + 2 H+ <=> cis-1,2-Dichloroethene + Hydrochloric acid [EC 1.21.99.5]. Catalysed by tetrachloroethene reductive dehalogenase (pceA, K21647); tetrachloroethene reductive dehalogenase membrane anchor (pceB, K21648).
cis-1,2-Dichloroethene <=> Vinyl chloride. Reaction R05503: cis-1,2-Dichloroethene + 2 H+ <=> Vinyl chloride + Hydrochloric acid [EC 1.97.1.-].
Links Trichloroethene and TCE epoxide. Reaction R09141: Trichloroethene + NADH + H+ + Oxygen <=> TCE epoxide + NAD+ + H2O [EC 1.14.13.25, 1.14.13.-]. Enzyme: methane monooxygenase (soluble).
Reaction R09142: TCE epoxide <=> CO. Non-enzymatic.
Reaction R09143: TCE epoxide <=> Dichloroacetate. Non-enzymatic.
Reaction R09144: TCE epoxide <=> Glyoxylate. Non-enzymatic.
Reaction R09145: TCE epoxide <=> Formate. Non-enzymatic.
Reaction R09146: Trichloroethene <=> Chloral [EC 1.14.-.-].
Reaction R09150: Chloral <=> Trichloroacetate [EC 1.1.-.-].
Links Trichloroacetate and Oxalate. Reaction R09157: Trichloroacetate + 2 H2O <=> Oxalate + 3 Hydrochloric acid [EC 3.8.1.-].
Reaction R09158: Trichloroacetate <=> CO2.
Trichloroethene <=> Formate. Reaction R09152: Trichloroethene + Oxygen + 2 H2O + NADH + H+ <=> 2 Formate + 3 Hydrochloric acid + NAD+ [EC 1.14.12.11]. Catalysed by benzene/toluene/chlorobenzene dioxygenase subunit alpha (todC1, bedC1, K03268); benzene/toluene/chlorobenzene dioxygenase subunit beta (todC2, bedC2, K16268); benzene/toluene/chlorobenzene dioxygenase ferredoxin component (todB, tcbAc, K18089); benzene/toluene/chlorobenzene dioxygenase ferredoxin reductase component (todA, tcbAd, K18090).
2,4-Dichlorophenoxyacetate <=> 4-Chlorophenoxyacetate. Reaction R05505: 2,4-Dichlorophenoxyacetate + H+ + 2 e- <=> 4-Chlorophenoxyacetate + Cl- [EC 1.97.1.-].
4-Chlorophenoxyacetate <=> 4-Chlorophenol. Reaction R05493: 4-Chlorophenoxyacetate + 2-Oxoglutarate + Oxygen <=> 4-Chlorophenol + Glyoxylate + Succinate + CO2 [EC 1.14.11.-]. Catalysed by 2,4-dichlorophenoxyacetate dioxygenase (tfdA, K06912).
4-Chlorophenol <=> 4-Chlorocatechol. Reaction R05441: 4-Chlorophenol + Oxygen + NADPH + H+ <=> 4-Chlorocatechol + NADP+ + H2O [EC 1.14.13.20]. Catalysed by 2,4-dichlorophenol 6-monooxygenase (tfdB, K10676).
4-Chlorocatechol <=> 3-Chloro-cis,cis-muconate. Reaction R04258: 4-Chlorocatechol + Oxygen <=> 3-Chloro-cis,cis-muconate [EC 1.13.11.1]. Catalysed by catechol 1,2-dioxygenase (catA, K03381).
4-Chlorocatechol <=> 5-Chloro-2-hydroxymuconic semialdehyde. Reaction R05406: 4-Chlorocatechol + Oxygen <=> 5-Chloro-2-hydroxymuconic semialdehyde [EC 1.13.11.2]. Catalysed by catechol 2,3-dioxygenase (dmpB, xylE, K00446); catechol 2,3-dioxygenase (catE, K07104).
5-Chloro-2-hydroxymuconic semialdehyde <=> 2-Hydroxymuconate semialdehyde. Reaction R05504: 5-Chloro-2-hydroxymuconic semialdehyde + H+ <=> 2-Hydroxymuconate semialdehyde + Cl- [EC 1.97.1.-].
Lactoyl-CoA <=> (S)-Lactate. Reaction R05508: Lactoyl-CoA + Acetate <=> (S)-Lactate + Acetyl-CoA [EC 2.8.3.1]. Catalysed by propionate CoA-transferase (pct, K01026).
cis-2-Chloro-4-carboxymethylenebut-2-en-1,4-olide <=> 2-Chloromaleylacetate. Reaction R05511: cis-2-Chloro-4-carboxymethylenebut-2-en-1,4-olide + H2O <=> 2-Chloromaleylacetate [EC 3.1.1.45]. Catalysed by carboxymethylenebutenolidase (clcD, K01061).
Links beta-1,2,3,4,5,6-Hexachlorocyclohexane and delta-3,4,5,6-Tetrachlorocyclohexene. Reaction R05533: beta-1,2,3,4,5,6-Hexachlorocyclohexane <=> delta-3,4,5,6-Tetrachlorocyclohexene + 2 Cl-.
Links delta-3,4,5,6-Tetrachlorocyclohexene and 5,6-Dichloro-1,3-cyclohexadiene. Reaction R05534: delta-3,4,5,6-Tetrachlorocyclohexene <=> 5,6-Dichloro-1,3-cyclohexadiene + 2 Cl-.
Links 5,6-Dichloro-1,3-cyclohexadiene and Chlorobenzene. Reaction R05535: 5,6-Dichloro-1,3-cyclohexadiene <=> Chlorobenzene + Cl- + H+.
Chlorobenzene <=> 3-Chloro-cis-1,2-dihydroxycyclohexa-3,5-diene. Reaction R06856: Chlorobenzene + Oxygen + NADH + H+ <=> 3-Chloro-cis-1,2-dihydroxycyclohexa-3,5-diene + NAD+ [EC 1.14.12.26]. Catalysed by benzene/toluene/chlorobenzene dioxygenase subunit alpha (todC1, bedC1, K03268); benzene/toluene/chlorobenzene dioxygenase subunit beta (todC2, bedC2, K16268); benzene/toluene/chlorobenzene dioxygenase ferredoxin component (todB, tcbAc, K18089); benzene/toluene/chlorobenzene dioxygenase ferredoxin reductase component (todA, tcbAd, K18090).
3-Chloro-cis-1,2-dihydroxycyclohexa-3,5-diene <=> 3-Chlorocatechol. Reaction R06857: 3-Chloro-cis-1,2-dihydroxycyclohexa-3,5-diene + NAD+ <=> 3-Chlorocatechol + NADH + H+ [EC 1.3.1.119]. Catalysed by cis-1,2-dihydrobenzene-1,2-diol/chlorobenzene dihydrodiol dehydrogenase (todD, tcbB, K16269).
3-Chlorocatechol <=> 2-Chloro-cis,cis-muconate. Reaction R06839: 3-Chlorocatechol + Oxygen <=> 2-Chloro-cis,cis-muconate [EC 1.13.11.-]. Catalysed by chlorocatechol 1,2-dioxygenase (tcbC, tfdC, K15253).
2-Chloro-cis,cis-muconate <=> trans-4-Carboxymethylenebut-2-en-4-olide. Reaction R06840: 2-Chloro-cis,cis-muconate <=> trans-4-Carboxymethylenebut-2-en-4-olide + Hydrochloric acid [EC 5.5.1.7]. Catalysed by chloromuconate cycloisomerase (K01860).
trans-4-Carboxymethylenebut-2-en-4-olide <=> 2-Maleylacetate. Reaction R06838: trans-4-Carboxymethylenebut-2-en-4-olide + H2O <=> 2-Maleylacetate [EC 3.1.1.45]. Catalysed by carboxymethylenebutenolidase (clcD, K01061).
3-Chlorocatechol <=> 3-Chloro-2-hydroxymuconic semialdehyde. Reaction R07827: 3-Chlorocatechol + Oxygen <=> 3-Chloro-2-hydroxymuconic semialdehyde [EC 1.13.11.39]. Catalysed by biphenyl-2,3-diol 1,2-dioxygenase (bphC, K00462).
Links 5,6-Dichloro-1,3-cyclohexadiene and Benzene. Reaction R05536: 5,6-Dichloro-1,3-cyclohexadiene <=> Benzene + 2 Cl-.
Links Indanone and 2-Formyl-1-indanone. Reaction R05540: 2 Indanone + 2 CO2 <=> 2 2-Formyl-1-indanone + Oxygen.
Links Fluorene and 3,4-Dihydroxyfluorene. Reaction R05541: Fluorene + Oxygen + 2 H+ <=> 3,4-Dihydroxyfluorene.
Links Fluorene and 1,2-Dihydroxyfluorene. Reaction R05542: Fluorene + Oxygen + 2 H+ <=> 1,2-Dihydroxyfluorene.
Links 1,2-Dihydroxyfluorene and 2-Hydroxy-4-(2-oxo-1,3-dihydro-2H-inden-1-ylidene)but-2-enoic acid. Reaction R05412: 1,2-Dihydroxyfluorene + Oxygen <=> 2-Hydroxy-4-(2-oxo-1,3-dihydro-2H-inden-1-ylidene)but-2-enoic acid [EC 1.13.11.-].
Links 2-Hydroxy-4-(2-oxo-1,3-dihydro-2H-inden-1-ylidene)but-2-enoic acid and Pyruvate + 1-Formyl-2-indanone. Reaction R05544: 2-Hydroxy-4-(2-oxo-1,3-dihydro-2H-inden-1-ylidene)but-2-enoic acid + H2O <=> 1-Formyl-2-indanone + Pyruvate.
Links 1-Formyl-2-indanone and 2-Indanone. Reaction R05545: 1-Formyl-2-indanone + H2O <=> 2-Indanone + CO2 + 2 H+ + 2 e-.
Atrazine <=> Hydroxyatrazine. Reaction R05558: Atrazine + H2O <=> Hydroxyatrazine + Hydrochloric acid [EC 3.8.1.8]. Catalysed by atrazine chlorohydrolase (atzA, K05394).
Hydroxyatrazine <=> N-Isopropylammelide. Reaction R05559: Hydroxyatrazine + H2O <=> N-Isopropylammelide + Ethylamine [EC 3.5.4.43]. Catalysed by hydroxydechloroatrazine ethylaminohydrolase (atzB, K03382).
N-Isopropylammelide <=> Cyanuric acid. Reaction R05560: N-Isopropylammelide + H2O <=> Cyanuric acid + Isopropylamine [EC 3.5.4.42]. Catalysed by N-isopropylammelide isopropylaminohydrolase (atzC, K08710).
Cyanuric acid <=> 1-Carboxybiuret. Reaction R12332: Cyanuric acid + H2O <=> 1-Carboxybiuret [EC 3.5.2.15]. Catalysed by cyanuric acid amidohydrolase (atzD, K03383).
1-Carboxybiuret <=> Urea-1,3-dicarboxylate. Reaction R12333: 1-Carboxybiuret + H2O <=> Urea-1,3-dicarboxylate + Ammonia [EC 3.5.1.131]. Catalysed by 1-carboxybiuret hydrolase (atzE, K19837).
Links Urea-1,3-dicarboxylate and Urea-1-carboxylate. Reaction R12334: Urea-1,3-dicarboxylate <=> Urea-1-carboxylate + CO2.
Urea-1-carboxylate <=> CO2. Reaction R00005: Urea-1-carboxylate + H2O <=> 2 CO2 + 2 Ammonia [EC 3.5.1.54]. Catalysed by allophanate hydrolase (atzF, K01457); urea carboxylase / allophanate hydrolase (DUR1, K14541).
Links 1-Carboxybiuret and Biuret. Reaction R12335: 1-Carboxybiuret <=> Biuret + CO2. Non-enzymatic.
Biuret <=> Urea-1-carboxylate. Reaction R05563: Biuret + H2O <=> Urea-1-carboxylate + Ammonia [EC 3.5.1.84]. Catalysed by biuret amidohydrolase (biuH, K23359).
Links Atrazine and Deisopropylatrazine. Reaction R05564: 2 Atrazine + Oxygen <=> 2 Deisopropylatrazine + 2 Acetone [EC 1.14.15.-].
Links Deisopropylatrazine and Deisopropyldeethylatrazine + Acetaldehyde. Reaction R05567: 2 Deisopropylatrazine + Oxygen <=> 2 Deisopropyldeethylatrazine + 2 Acetaldehyde [EC 1.14.15.-].
Deisopropyldeethylatrazine <=> 2-Chloro-4-hydroxy-6-amino-1,3,5-triazine. Reaction R05569: Deisopropyldeethylatrazine + H2O <=> 2-Chloro-4-hydroxy-6-amino-1,3,5-triazine + Ammonia [EC 3.8.1.8]. Catalysed by atrazine chlorohydrolase (atzA, K05394).
2-Chloro-4-hydroxy-6-amino-1,3,5-triazine <=> Ammelide. Reaction R06966: 2-Chloro-4-hydroxy-6-amino-1,3,5-triazine + H2O <=> Ammelide + Hydrochloric acid [EC 3.5.4.43]. Catalysed by hydroxydechloroatrazine ethylaminohydrolase (atzB, K03382).
Ammelide <=> Cyanuric acid. Reaction R06967: Ammelide + H2O <=> Cyanuric acid + Ammonia [EC 3.5.4.42]. Catalysed by N-isopropylammelide isopropylaminohydrolase (atzC, K08710).
Links Deisopropylatrazine and Deisopropylhydroxyatrazine. Reaction R05572: Deisopropylatrazine + H2O <=> Deisopropylhydroxyatrazine + Hydrochloric acid [EC 3.8.1.-].
Links Deisopropylhydroxyatrazine and N-Ethylammelide. Reaction R05574: Deisopropylhydroxyatrazine + H2O <=> N-Ethylammelide + Ammonia [EC 3.5.4.-].
Links N-Ethylammelide and Cyanuric acid. Reaction R05573: N-Ethylammelide + H2O <=> Cyanuric acid + Ethylamine [EC 3.5.4.-].
Links Atrazine and Deethylatrazine + Acetaldehyde. Reaction R05565: 2 Atrazine + Oxygen <=> 2 Deethylatrazine + 2 Acetaldehyde [EC 1.14.15.-].
Links Deethylatrazine and Deisopropyldeethylatrazine. Reaction R05568: 2 Deethylatrazine + Oxygen <=> 2 Deisopropyldeethylatrazine + 2 Acetone [EC 1.14.15.-].
D-Mannonate <=> 2-Dehydro-3-deoxy-D-gluconate. Reaction R05606: D-Mannonate <=> 2-Dehydro-3-deoxy-D-gluconate + H2O [EC 4.2.1.8]. Catalysed by mannonate dehydratase (uxuA, K01686); mannonate dehydratase (rspA, manD, K08323).
Trimethylamine N-oxide <=> Trimethylamine. Reaction R05623: Trimethylamine + NADPH + H+ + Oxygen <=> Trimethylamine N-oxide + NADP+ + H2O [EC 1.14.13.148]. Catalysed by trimethylamine monooxygenase (tmm, K18277).
Phenanthrene <=> Phenanthrene-9,10-oxide. Reaction R05653: Phenanthrene + Oxygen + NADH + H+ <=> Phenanthrene-9,10-oxide + H2O + NAD+ [EC 1.14.13.-].
Links Phenanthrene-9,10-oxide and trans-9(S),10(S)-Dihydrodiolphenanthrene. Reaction R05658: Phenanthrene-9,10-oxide + H2O <=> trans-9(S),10(S)-Dihydrodiolphenanthrene [EC 3.3.2.-].
Links trans-9(S),10(S)-Dihydrodiolphenanthrene and 9-Hydroxyphenanthrene. Reaction R07708: trans-9(S),10(S)-Dihydrodiolphenanthrene <=> 9-Hydroxyphenanthrene + H2O.
Reaction R07707: Phenanthrene-9,10-oxide <=> 9-Hydroxyphenanthrene.
Phenanthrene <=> Phenanthrene-1,2-oxide. Reaction R05654: Phenanthrene + Oxygen + NADH + H+ <=> Phenanthrene-1,2-oxide + H2O + NAD+ [EC 1.14.13.-].
Reaction R05656: Phenanthrene-1,2-oxide <=> 1-Phenanthrol.
1-Phenanthrol <=> 1-Methoxyphenanthrene. Reaction R05657: 1-Phenanthrol + CH3-R <=> 1-Methoxyphenanthrene + R [EC 2.1.1.-].
Phenanthrene <=> 1-Phenanthrol. Reaction R05655: Phenanthrene + Oxygen + NADH + H+ <=> 1-Phenanthrol + H2O + NAD+ [EC 1.14.13.-].
Ferulate <=> Feruloyl-CoA. Reaction R05744: Ferulate + CoA + ATP <=> Feruloyl-CoA + Products of ATP breakdown [EC 6.2.1.34]. Catalysed by trans-feruloyl-CoA synthase (fcs, K12508).
Ethylbenzene <=> (S)-1-Phenylethanol. Reaction R05745: Ethylbenzene + H2O + Acceptor <=> (S)-1-Phenylethanol + Reduced acceptor [EC 1.17.99.2]. Catalysed by ethylbenzene hydroxylase subunit alpha (ebdA, K10700); ethylbenzene hydroxylase subunit beta (ebdB, K17048); ethylbenzene hydroxylase subunit gamma (ebdC, K17049).
N-Cyclohexylformamide <=> Cyclohexyl isocyanide. Reaction R05771: N-Cyclohexylformamide <=> Cyclohexyl isocyanide + H2O [EC 4.2.1.103]. Catalysed by cyclohexyl-isocyanide hydratase (inhA, K18199).
(R)-Mandelamide <=> (R)-Mandelate. Reaction R05783: (R)-Mandelamide + H2O <=> (R)-Mandelate + Ammonia [EC 3.5.1.86]. Catalysed by mandelamide amidase (mdlY, K18541).
Pyridoxamine <=> Pyridoxal. Reaction R05839: Pyridoxamine + 2-Oxoglutarate <=> Pyridoxal + D-Glutamate [EC 2.6.1.54]. Enzyme: pyridoxamine-phosphate transaminase.
Phenanthrene <=> (+)-cis-3,4-Dihydrophenanthrene-3,4-diol. Reaction R05843: Phenanthrene + NADH + H+ + Oxygen <=> (+)-cis-3,4-Dihydrophenanthrene-3,4-diol + NAD+ [EC 1.13.11.-]. Catalysed by PAH dioxygenase large subunit (nidA, K11943); PAH dioxygenase small subunit (nidB, K11944).
(+)-cis-3,4-Dihydrophenanthrene-3,4-diol <=> Phenanthrene-3,4-diol. Reaction R04151: (+)-cis-3,4-Dihydrophenanthrene-3,4-diol + NAD+ <=> Phenanthrene-3,4-diol + NADH + H+ [EC 1.3.1.49]. Enzyme: cis-3,4-dihydrophenanthrene-3,4-diol dehydrogenase.
Phenanthrene-3,4-diol <=> 2-Hydroxy-2H-benzo[h]chromene-2-carboxylate. Reaction R05650: Phenanthrene-3,4-diol + Oxygen <=> 2-Hydroxy-2H-benzo[h]chromene-2-carboxylate [EC 1.13.11.-]. Catalysed by extradiol dioxygenase (phdF, K11945).
Reaction R05642: 2-Hydroxy-2H-benzo[h]chromene-2-carboxylate <=> cis-4-(1'-Hydroxynaphth-2'-yl)-2-oxobut-3-enoate [EC 5.1.2.-].
cis-4-(1'-Hydroxynaphth-2'-yl)-2-oxobut-3-enoate <=> 1-Hydroxy-2-naphthaldehyde. Reaction R05648: cis-4-(1'-Hydroxynaphth-2'-yl)-2-oxobut-3-enoate + H2O <=> 1-Hydroxy-2-naphthaldehyde + Pyruvate [EC 4.1.2.-]. Catalysed by hydratase-aldolase (phdG, K11946).
1-Hydroxy-2-naphthaldehyde <=> 1-Hydroxy-2-naphthoate. Reaction R05649: 1-Hydroxy-2-naphthaldehyde + NAD+ + H2O <=> 1-Hydroxy-2-naphthoate + NADH + H+ [EC 1.2.1.-]. Catalysed by aldehyde dehydrogenase (nidD, K11947).
1-Hydroxy-2-naphthoate <=> Naphthalene-1,2-diol. Reaction R05632: 1-Hydroxy-2-naphthoate + NADH + H+ + Oxygen <=> Naphthalene-1,2-diol + CO2 + NAD+ + H2O [EC 1.14.13.1, 1.14.13.135]. Catalysed by salicylate hydroxylase (K00480).
1-Hydroxy-2-naphthoate <=> (3Z)-4-(2-Carboxyphenyl)-2-oxobut-3-enoate. Reaction R07657: 1-Hydroxy-2-naphthoate + Oxygen <=> (3Z)-4-(2-Carboxyphenyl)-2-oxobut-3-enoate [EC 1.13.11.38]. Catalysed by 1-hydroxy-2-naphthoate dioxygenase (phdI, K11948).
(3Z)-4-(2-Carboxyphenyl)-2-oxobut-3-enoate <=> 2-Carboxybenzaldehyde. Reaction R07713: (3Z)-4-(2-Carboxyphenyl)-2-oxobut-3-enoate + H2O <=> 2-Carboxybenzaldehyde + Pyruvate [EC 4.1.2.34]. Catalysed by 4-(2-carboxyphenyl)-2-oxobut-3-enoate aldolase (phdJ, K11949).
2-Carboxybenzaldehyde <=> Phthalate. Reaction R05643: 2-Carboxybenzaldehyde + NAD+ + H2O <=> Phthalate + NADH + H+ [EC 1.2.1.78]. Catalysed by 2-formylbenzoate dehydrogenase (phdK, K18275).
Links (R)-Limonene and (+)-trans-Carveol. Reaction R06119: (R)-Limonene + [Reduced NADPH---hemoprotein reductase] + Oxygen <=> (+)-trans-Carveol + [Oxidized NADPH---hemoprotein reductase] + H2O [EC 1.14.14.53]. Enzyme: (R)-limonene 6-monooxygenase.
Links (+)-trans-Carveol and (+)-(S)-Carvone. Reaction R06117: (+)-trans-Carveol + NAD+ <=> (+)-(S)-Carvone + NADH + H+ [EC 1.1.1.275]. Enzyme: (+)-trans-carveol dehydrogenase.
Links (+)-(S)-Carvone and (1R,4S)-Iso-dihydrocarvone. Reaction R06372: (+)-(S)-Carvone + Reduced acceptor <=> (1R,4S)-Iso-dihydrocarvone + Acceptor [EC 1.3.99.25]. Enzyme: carvone reductase.
Links (1R,4S)-Iso-dihydrocarvone and (4S,7R)-4-Isopropenyl-7-methyl-2-oxo-oxepanone. Reaction R06387: (1R,4S)-Iso-dihydrocarvone + NADPH + Oxygen + H+ <=> (4S,7R)-4-Isopropenyl-7-methyl-2-oxo-oxepanone + NADP+ + H2O [EC 1.14.13.105]. Enzyme: monocyclic monoterpene ketone monooxygenase.
(4S,7R)-4-Isopropenyl-7-methyl-2-oxo-oxepanone <=> (3S)-6-Hydroxy-3-isopropenyl-heptanoate. Reaction R06392: (4S,7R)-4-Isopropenyl-7-methyl-2-oxo-oxepanone + H2O <=> (3S)-6-Hydroxy-3-isopropenyl-heptanoate [EC 3.1.1.83]. Catalysed by epsilon-lactone hydrolase (mlhB, chnC, K14731).
Reaction R06395: (3S)-6-Hydroxy-3-isopropenyl-heptanoate <=> (3S)-3-Isopropenyl-6-oxoheptanoate.
Reaction R06397: (3S)-3-Isopropenyl-6-oxoheptanoate <=> (3S)-3-Isopropenyl-6-oxoheptanoyl-CoA [EC 6.2.1.-].
(R)-Limonene <=> Limonene-1,2-epoxide. Reaction R06398: (R)-Limonene + NADH + Oxygen + H+ <=> Limonene-1,2-epoxide + NAD+ + H2O [EC 1.14.13.107]. Catalysed by limonene 1,2-monooxygenase (limB, K14733).
Limonene-1,2-epoxide <=> Limonene-1,2-diol. Reaction R05784: Limonene-1,2-epoxide + H2O <=> Limonene-1,2-diol [EC 3.3.2.8]. Catalysed by limonene-1,2-epoxide hydrolase (K10533).
Links Limonene-1,2-diol and (1S,4R)-1-Hydroxy-2-oxolimonene. Reaction R06399: Limonene-1,2-diol + NAD+ <=> (1S,4R)-1-Hydroxy-2-oxolimonene + NADH + H+ [EC 1.1.1.297]. Enzyme: limonene-1,2-diol dehydrogenase.
Links (1S,4R)-1-Hydroxy-2-oxolimonene and (4R)-7-Hydroxy-4-isopropenyl-7-methyl-2-oxo-oxepanone. Reaction R06400: (1S,4R)-1-Hydroxy-2-oxolimonene + NADPH + Oxygen + H+ <=> (4R)-7-Hydroxy-4-isopropenyl-7-methyl-2-oxo-oxepanone + NADP+ + H2O [EC 1.14.13.105]. Enzyme: monocyclic monoterpene ketone monooxygenase.
Reaction R09392: (4R)-7-Hydroxy-4-isopropenyl-7-methyl-2-oxo-oxepanone <=> (3R)-3-Isopropenyl-6-oxoheptanoate [EC 1.14.13.105]. Enzyme: monocyclic monoterpene ketone monooxygenase.
cis-1,2-Cyclohexanediol <=> 2-Hydroxycyclohexan-1-one. Reaction R06621: cis-1,2-Cyclohexanediol + NAD+ <=> 2-Hydroxycyclohexan-1-one + NADH [EC 1.1.1.174]. Enzyme: cyclohexane-1,2-diol dehydrogenase.
1,2,4-Trichlorobenzene <=> 3,4,6-Trichloro-cis-1,2-dihydroxycyclohexa-3,5-diene. Reaction R06831: 1,2,4-Trichlorobenzene + NADH + H+ + Oxygen <=> 3,4,6-Trichloro-cis-1,2-dihydroxycyclohexa-3,5-diene + NAD+ [EC 1.14.12.26]. Catalysed by benzene/toluene/chlorobenzene dioxygenase subunit alpha (todC1, bedC1, K03268); benzene/toluene/chlorobenzene dioxygenase subunit beta (todC2, bedC2, K16268); benzene/toluene/chlorobenzene dioxygenase ferredoxin component (todB, tcbAc, K18089); benzene/toluene/chlorobenzene dioxygenase ferredoxin reductase component (todA, tcbAd, K18090).
3,4,6-Trichloro-cis-1,2-dihydroxycyclohexa-3,5-diene <=> 3,4,6-Trichlorocatechol. Reaction R06832: 3,4,6-Trichloro-cis-1,2-dihydroxycyclohexa-3,5-diene + NAD+ <=> 3,4,6-Trichlorocatechol + NADH + H+ [EC 1.3.1.119]. Catalysed by cis-1,2-dihydrobenzene-1,2-diol/chlorobenzene dihydrodiol dehydrogenase (todD, tcbB, K16269).
3,4,6-Trichlorocatechol <=> 2,3,5-Trichloro-cis,cis-muconate. Reaction R06833: 3,4,6-Trichlorocatechol + Oxygen <=> 2,3,5-Trichloro-cis,cis-muconate [EC 1.13.11.-]. Catalysed by chlorocatechol 1,2-dioxygenase (tcbC, tfdC, K15253).
2,3,5-Trichloro-cis,cis-muconate <=> 2,5-Dichloro-carboxymethylenebut-2-en-4-olide. Reaction R06834: 2,3,5-Trichloro-cis,cis-muconate <=> 2,5-Dichloro-carboxymethylenebut-2-en-4-olide + Hydrochloric acid [EC 5.5.1.7]. Catalysed by chloromuconate cycloisomerase (K01860).
2,5-Dichloro-carboxymethylenebut-2-en-4-olide <=> 2,5-Dichloro-4-oxohex-2-enedioate. Reaction R06835: 2,5-Dichloro-carboxymethylenebut-2-en-4-olide + H2O <=> 2,5-Dichloro-4-oxohex-2-enedioate [EC 3.1.1.45]. Catalysed by carboxymethylenebutenolidase (clcD, K01061).
2,5-Dichloro-4-oxohex-2-enedioate <=> 2-Chloro-3-oxoadipate. Reaction R06848: 2,5-Dichloro-4-oxohex-2-enedioate + 2 NADH + 2 H+ <=> 2-Chloro-3-oxoadipate + Hydrochloric acid + 2 NAD+ [EC 1.3.1.32]. Catalysed by maleylacetate reductase (K00217).
Links 2-Chloro-3-oxoadipate and Succinate + Chloroacetic acid. Reaction R06855: 2-Chloro-3-oxoadipate <=> Chloroacetic acid + Succinate.
Reaction R06849: 1,2,4-Trichlorobenzene <=> 1,4-Dichlorobenzene.
